SSPOP
Organism: Homo sapiens
Identifier: A2VEC9
Protein name: SCO-spondin

Regulation collected from pathway and interaction resources:
1. STAT5A (Signal transducer and activator of transcription 5A) induces transcription of SSPOP [TFactS; PMID 16293640]
2. STAT5B (Signal transducer and activator of transcription 5B) induces transcription of SSPOP [TFactS; PMID 16293640]

Intercellular roles and location: ecm, secreted